DSCAML1 (Down syndrome cell adhesion molecule like 1)
Signalling relations curated in SPIKE. Organism: Homo sapiens.

Interacts with: ACTRT1 (Y2H) [PMID 12421765]; PLCL2 (Y2H) [PMID 12421765]